RHEA:67796: a ribonucleotidyl-ribonucleotide-RNA = a 3'-end 2',3'-cyclophospho-ribonucleotide-RNA + a 5'-end dephospho-ribonucleoside-RNA

Left side:
- a ribonucleotidyl-ribonucleotide-RNA: GENERIC:17355; reactive part ribonucleotide-ribonucleotide residue (CHEBI:173118)
Right side:
- a 3'-end 2',3'-cyclophospho-ribonucleotide-RNA: GENERIC:10464; reactive part a 3'-terminal ribonucleotide 2',3'-cyclic phosphate residue (CHEBI:83064)
- a 5'-end dephospho-ribonucleoside-RNA: GENERIC:13936; reactive part 5'-end 5'-dephospho ribonucleotide residue (CHEBI:138284)
Reaction SMILES (left to right): *O[C@H]1[C@@H](O)[C@H](*)O[C@@H]1COP(=O)([O-])O[C@H]1[C@@H](O)[C@H](*)O[C@@H]1COP(*)(=O)[O-]>>*[C@@H]1O[C@H](COP(*)(=O)[O-])[C@H]2OP(=O)([O-])O[C@H]21.*O[C@H]1[C@@H](O)[C@H](*)O[C@@H]1CO
Status: approved, chemically balanced.
Cross-references: EcoCyc RXN-19924; MetaCyc RXN-19924
Comment: RHEA:67796 part of RHEA:68052
General form of 2 reaction(s):
- uridylyl-uridylyl-ribonucleotide-RNA = a 3'-end uridylyl-2',3'-cyclophospho-uridine-RNA + a 5'-end dephospho-ribonucleoside-RNA (RHEA:67732)
- ribonucleotidyl-uridine-RNA = a 5'-end dephospho-uridine-RNA + a 3'-end 2',3'-cyclophospho-ribonucleotide-RNA (RHEA:67792)

Enzymes curated in Swiss-Prot (9 proteins, 9 organisms):
- Bovine viral diarrhea virus (strain CP7) (BVDV) (Mucosal disease virus): Genome polyprotein (Q96662; physiological direction left-to-right; experimental; PMID:22579253)
- Drosophila melanogaster (Fruit fly): EndoU, Uridylate-specific endoribonuclease EndoU (Q9VF14; physiological direction left-to-right; experimental; PMID:28139767)
- Bovine viral diarrhea virus (isolate NADL) (BVDV) (Mucosal disease virus): Genome polyprotein (P19711; physiological direction left-to-right; by similarity)
- Bovine viral diarrhea virus (strain SD-1) (BVDV) (Mucosal disease virus): Genome polyprotein (Q01499; physiological direction left-to-right; by similarity)
- Caenorhabditis elegans: endu-1, Endoribonuclease endu-1 (Q21109; physiological direction left-to-right; curator inference)
- Homo sapiens (Human): FASTKD5, Non-canonical pre-mRNAs endonuclease FASTKD5, mitochondrial (Q7L8L6; physiological direction left-to-right; curator inference; PMID:40637235)
- Macaca fascicularis (Crab-eating macaque) (Cynomolgus monkey): FASTKD5, Non-canonical pre-mRNAs endonuclease FASTKD5, mitochondrial (Q95KD0; physiological direction left-to-right; by similarity)
- Mus musculus (Mouse): Fastkd5, Non-canonical pre-mRNAs endonuclease FASTKD5, mitochondrial (Q7TMV3; physiological direction left-to-right; by similarity)
- Pongo abelii (Sumatran orangutan) (Pongo pygmaeus abelii): FASTKD5, Non-canonical pre-mRNAs endonuclease FASTKD5, mitochondrial (Q5RFI6; physiological direction left-to-right; by similarity)

Literature: PMID:14338240, PMID:16828802, PMID:12571235, PMID:20189811, PMID:18936097
